zolpidem
Type: chemical
Organism: Homo sapiens
Identifier: CHEBI:10125

Targets:
1. zolpidem (chemical) up-regulates the activity of GABA-A (a1-b1-g2) receptor (complex) by chemical activation. PMID 18790874